The metabolic pathway of FECH and heme
Unveiling Active Constituents and Potential Targets Related to the Hematinic Effect of Steamed Panax notoginseng Using Network Pharmacology Coupled With Multivariate Data Analyses. Yin Xiong, et al. Front Pharmacol. 2018;9:1514. PMC6331451, FIGURE 11

The metabolic pathway of FECH and heme. ALA, δ-aminolevulinic acid; ALAD, δ-aminolevulinic acid dehydrase; ALAS, δ-aminolevulinic acid synthase; CPGIII, coproporphyrinogen III; CPGIIIOD, coproporphyrinogen III oxidized decarboxylase; FECH, ferrochelatase; Gly, glycine; Hb, hemoglobin; PBG, porphobilinogen; PBGD, porphobilinogen deaminase; PPIX, protoporphyrinIX PPGIX, protoporphyrinogenIX; PPGIXO, protoporphyrinogenIX oxidase; Suc-CoA, succinyl–coenzyme A; UPGIX, uroporphyrinogen III; UPG?D, uroporphyrinogen III decarboxylase.
